Organism: Mytilus edulis (Blue mussel)

Member: Cytochrome c oxidase subunit 1, gene COI, UniProt P41774, EC 7.1.1.9
  4 Fe(II)-[cytochrome c] + O2 + 8 H(+)(in) => 4 Fe(III)-[cytochrome c] + 2 H2O + 4 H(+)(out) [RHEA:11436]
  Cofactors: heme, Cu cation
  Location: Mitochondrion inner membrane; Multi-pass membrane protein
  Function: Component of the cytochrome c oxidase, the last enzyme in the mitochondrial electron transport chain which drives oxidative phosphorylation. The respiratory chain contains 3 multisubunit complexes succinate dehydrogenase (complex II, CII), ubiquinol-cytochrome c oxidoreductase (cytochrome b-c1 complex, complex III, CIII) and cytochrome c oxidase (complex IV, CIV), that cooperate to transfer electrons derived from NADH and succinate to molecular oxygen, creating an electrochemical gradient over the inner membrane that drives transmembrane transport and the ATP synthase. Cytochrome c oxidase is the component of the respiratory chain that catalyzes the reduction of oxygen to water. Electrons originating from reduced cytochrome c in the intermembrane space (IMS) are transferred via the dinuclear copper A center (CU(A)) of subunit 2 and heme A of subunit 1 to the active site in subunit 1, a binuclear center (BNC) formed by heme A3 and copper B (CU(B)). The BNC reduces molecular oxygen to 2 water molecules using 4 electrons from cytochrome c in the IMS and 4 protons from the mitochondrial matrix.
  Evidence for the pathway: by similarity

Pathway: oxidative phosphorylation (energy metabolism) in Mytilus edulis (Blue mussel).
